Organism: Mus musculus
Assembly: Heterodimer

Components:
Ctsb (Cathepsin B, UniProt P10605), 1 copy
Csta1 (Cystatin-A, UniProt P56567), 1 copy

Evidence: biological system reconstruction evidence based on orthology evidence used in manual assertion (ECO:0005544)

Complex: Cathepsin-B - cystatin-A complex
Complex Portal accession: CPX-100

Complex of cathepsin-B with its inhibitor cystatin-A. Cystatin displaces the occluding loop in the catalytic cleft thus inhibiting the enzyme's peptidase activity.

Properties: Displacement of the occluding loop is dependent on the size of the substrate or inhibitor.

Gene Ontology: peptidase inhibitor activity (GO:0030414); peptidase inhibitor complex (GO:1904090)